Pathway figure: Catechins show an inhibition of the MAPK cascade pathway through the inhibition of the phosphorylation of ERK1/2, JNK, and p38
Paper: Catechins and Their Therapeutic Benefits to Inflammatory Bowel Disease. Fei-Yan Fan, et al. Molecules. 2017 Mar;22(3):484. PMC6155401, F6
